OptFlux repository model iCAC490: Sulfur reduction and fixation
Organism: Clostridium acetobutylicum ATCC 824
4 reactions and 3 genes.

reaction | equation | compartment | EC | gene rule | PMID
ATP:sulfate adenylyltransferase | ATP + Sulfate + 0.63 H+ <=> Diphosphate + Adenylyl sulfate | cytoplasm | 2.7.7.4 | CAC0109|CAC0110 | -
ATP:adenylylsulfate 3'-phosphotransferase | ATP + Adenylyl sulfate <=> ADP + 3'-Phosphoadenylyl sulfate + 0.91 H+ | cytoplasm | 2.7.1.25 | CAC0103|CAC0110 | -
adenosine 3',5'-bisphosphate,sulfite:oxidized-thioredoxin | 3'-Phosphoadenylyl sulfate + Thioredoxin => Adenosine 3',5'-bisphosphate + H+ + Sulfite + Thioredoxin disulfide | cytoplasm | 1.8.4.8 | Unassigned | -
hydrogen-sulfide:NADP+ oxidoreductase | 3 NADPH + 3.33 H+ + Sulfite => 3 H2O + 3 NADP+ + Hydrogen sulfide | cytoplasm | 1.8.1.2 | Unassigned | -

Genes: CAC0103|CAC0110, CAC0109|CAC0110, Unassigned